Organism: Homo sapiens
Source: DisGeNet, disease

Members (5):
1. JAZF1, NUTM2A, NUTM2B, SUZ12, YWHAE

Category: Endometrial Stromal Sarcoma